Pathway figure: Biosynthetic pathway of GABA by microbes
Paper: Production of Gamma-Aminobutyric Acid from Lactic Acid Bacteria: A Systematic Review. Yanhua Cui, et al. Int J Mol Sci. 2020 Feb;21(3):995. PMC7037312, F1

Caption: The biosynthetic pathway of GABA by microbes. GABA-AT, GABA aminotransferase; GadB/GadA, glutamate decarboxylase; GadC, glutamate: γ-aminobutyrate antiporter; GDH, l-glutamate dehydrogenase; GltB, glutamate synthase; Icd, isocitrate dehydrogenase; MDH, malate dehydrogenase; ODHC, 2-oxoglutarate dehydrogenase complex; PC, pyruvate carboxylase; PEP, phosphoenolpyruvate; PEPC, phosphoenolpyruvate carboxylase; SSADH, succinate semialdehyde dehydrogenase; TCA cycle, tricarboxylic acid cycle. The expression of enzymes in green font will increase GABA production, and the expression of enzymes in red font will decrease GABA production.
